Causal activity model. Organism: Danio rerio.

1. activity of wif1 [mutant phenotype: PMID 32179574]
   is causally upstream of or within habenula development [mutant phenotype: PMID 32179574]

Gene products: wif1

Model: ZDB-PUB-200403-92 enabled by wif1 Drer